N-myristoyltransferase 1
Class: enzyme
Family: N-myristoyltransferases
Genes: human NMT1; mouse Nmt1; rat Nmt1

Ligands:
MYX1715 (inhibitor, inhibition; pIC50 8.8; human)
NMT inhibitor 1 [WO2024052685A1] (inhibitor, inhibition; pIC50 8.7; human)
zelenirstat (inhibitor, inhibition; pIC50 9.0; human)